Complex: GPR37-SLC6A3 complex
Species: Homo sapiens
Database: CORUM
Description: This study provides insight into the modulation of DAT (SLC6A3)-mediated DA uptake by a putative peptidergic G protein-coupled receptor. This findings suggest that GPR37, although interacting with parkin and other proteins involved in PD, is also a crucial component of the multiprotein complex required for the control of DAT-mediated nigrostriatal signaling and response to psychostimulants.
Synonyms: GPR37-DAT1 ocmplex
Functions: G protein-coupled receptor signaling pathway; regulation of dopamine metabolic process
Drugs: The concentration of DA (dopamine) at nigrostriatal synapses is the most important factor in controlling DA-induced locomotor responses. Cocaine acts as a stimulant by directly blocking DAT-mediated DA uptake, thereby elevating extracellular synaptic DA levels and inducing an increase in locomotor activity. Although control mice showed a significant dose-dependent increase of locomotor activity after an acute injection of cocaine, Gpr37 null mice showed a very low response even to the highest dose of cocaine. The lower locomotor response to the same single dose of 20 mg/kg cocaine exhibited by null mutant mice compared with their wild-type littermates is likely to result from the increased number of active DAT molecules available on the presynaptic membrane of the mutant mice, thus emphasizing the role of the GPR37 receptor in regulating the plasma membrane expression of DAT and in modulating its function in vivo (PMID: 17519329). The Gpr37 null mutant mice and their wild-type littermates exhibited different individual responses to cocaine administration. Other studies hypothesized that individual differences in drug-induced locomotor response could involve differential membrane expression of DAT. the Gpr37 null mice showed a higher locomotor activity induced by the administration of a high dose of amphetamine, another DAT-specific stimulant drug. Given that amphetamine and cocaine are thought to produce an elevation of extracellular DA by different modes of action on DAT, the differential sensitivity of Gpr37 null mice to these drugs indicates that this mutant strain can be instrumental to study in vivo the dissociation of the two mechanisms of action upon use of specific behavioral tests (PMID: 17519329)
Cell line: HEK293
Purification: coimmunoprecipitation; fluorescence microscopy
Reference: PMID 17519329

Subunits (2):
- GPR37 (G protein-coupled receptor 37): Prosaposin receptor GPR37
- SLC6A3 (solute carrier family 6 member 3): Sodium-dependent dopamine transporter
